Mir376c (MGI:MGI:3619381)
Organism: Mus musculus
Type: Gene Ontology causal activity model

Annotated activities:
- Mir376c acts causally upstream of or within cellular response to phenylalanine [PMID 26822703]